A human disease entry

[Genes]
- EDNRB (endothelin receptor type B)

[Pathways]
- Calcium signaling pathway (hsa04020)
- Neuroactive ligand-receptor interaction (hsa04080)
- Melanogenesis (hsa04916)

[Networks]
- Hormone/cytokine signaling (nt06325)

This disease is ABCD syndrome.
KEGG disease H00823
Category: Congenital malformation

ABCD syndrome (ABCDS) is defined as albinism, black lock, cell migration disorder of the neurocytes of the gut, and deafness. It is inherited as an autosomal recessive trait.

[Classification]
- Human diseases in ICD-11 classification > 20 Developmental anomalies > Multiple developmental anomalies or syndromes > LD2H  Syndromic genetic deafness
- Pathway-based classification of diseases > Endocrine system > nt06325  Hormone/cytokine signaling

[Comment]
- ABCD syndrome is an allelic disorder of Waardenburg syndrome 4A.

[Cross-references]
- ICD-11: LD2H.Y
- MeSH: C535334
- OMIM: 600501

[References]
- Gross A et al. Autosomal-recessive neural crest syndrome with albinism, black lock, cell migration disorder of the neurocytes of the gut, and deafness: ABCD syndrome. Am J Med Genet 56:322-6 (1995) PMID:7778600
- Verheij JB et al. ABCD syndrome is caused by a homozygous mutation in the EDNRB gene. Am J Med Genet 108:223-5 (2002) PMID:11891690 [EDNRB]
